Reaction: Gibberellin A4 (MNXM1364183) + CO2 (MNXM13) = gibberellin A36 (MNXM3999)
Not balanced or not checked.
Compounds:
- Gibberellin A4 (MNXM1364183; keggC:C11864), C19H24O5, charge 0, SMILES C=C1C[C@]23C[C@H]1CC[C@H]2[C@@]12CC[C@H](O)[C@](C)(C(=O)O1)[C@H]2[C@@H]3C(=O)O
- CO2 (MNXM13; chebi:16526), CO2, charge 0, SMILES O=C=O
- gibberellin A36 (MNXM3999; chebi:29595), C20H26O6, charge 0, SMILES C=C1C[C@]23C[C@H]1CC[C@H]2[C@]1(C=O)CC[C@H](O)[C@@](C)(C(=O)O)[C@H]1[C@@H]3C(=O)O

The same reaction in each source database:
- KEGG: Gibberellin A36 <=> Gibberellin A4 + CO2
- ModelSEED: Gibberellin A36 = CO2 + Gibberellin A4

Names: R06327

Source identifiers: KEGG R06327, ModelSEED rxn04200
MetaNetX MNXR149501
